Regulon: LiuR regulon
Species: Mesorhizobium sp. BNC1
Database: RegPrecise 3
Biological process: Branched-chain amino acid degradation
Regulator family: MerR
Regulator locus tag: Meso_0024, Meso_1259
Regulog: LiuR - Rhizobiales
Regulator type: Transcription factor
Regulation mode: repressor
Size: 11 genes in 4 operons
Method: comparative genomics reconstruction; positions are relative to the first gene's start codon

Regulated operons:
- acdH2. Site: TTTGACCTTTACGTAAGC at -93 (score 5.9). Genes: acdH2 (Meso_0723): Acyl-CoA dehydrogenase (EC 1.3.99.3).
- mdh-sucC-sucD-sucA-sucB. Site: GCTTACCCTTACGTAAAT at -182 (score 4.6). Genes: mdh (Meso_3395): Malate dehydrogenase (EC 1.1.1.37); sucC (Meso_3396): Succinyl-CoA ligase [ADP-forming] beta chain (EC 6.2.1.5); sucD (Meso_3397): Succinyl-CoA ligase [ADP-forming] alpha chain (EC 6.2.1.5); sucA (Meso_3398): 2-oxoglutarate dehydrogenase E1 component (EC 1.2.4.2); sucB (Meso_3399): Dihydrolipoamide succinyltransferase component (E2) of 2-oxoglutarate dehydrogenase complex (EC 2.3.1.61).
- acdH-acdA-acdB-Meso_0020. Site: TTTGACGTTTACGCGCAC at -77 (score 5.2). Genes: acdH (Meso_0023): Acyl-CoA dehydrogenase (EC 1.3.99.3); acdA (Meso_0022): 3-ketoacyl-CoA thiolase (EC 2.3.1.16) @ Acetyl-CoA acetyltransferase (EC 2.3.1.9); acdB (Meso_0021): Enoyl-CoA hydratase [isoleucine degradation] (EC 4.2.1.17) / 3-hydroxyacyl-CoA dehydrogenase (EC 1.1.1.35) / 3-hydroxybutyryl-CoA epimerase (EC 5.1.2.3); Meso_0020: Predicted thioesterase.
- liuR1. Site: ATTGACTTTTACGTAATC at -63 (score 5.2). Genes: liuR1 (Meso_1259): Predicted transcriptional regulator LiuR of leucine degradation pathway, MerR family.
